superpathway of choline degradation to L-serine
Source: HumanCyc, through Pathway Commons. Organism: Homo sapiens.
Genes (6): ALDH7A1, BHMT, CHDH, DMGDH, SHMT1, SHMT2
Small molecules (12): L-homocysteine zwitterion; L-methionine zwitterion; L-serine zwitterion; N,N-dimethylglycine zwitterion; acceptor; betaine aldehyde; choline; glycine betaine; glycine zwitterion; hydrogen donor; sarcosine zwitterion; tetrahydrofolyl-poly(glutamic acid) macromolecule
The pairs below are inferred automatically from reactions and complexes. Any citations are for those, not for the pair itself.

Relations between its molecules:
- ALDH7A1 catalyses a step that precedes the step catalysed by BHMT [PMID 8798461, 20207735].
- BHMT catalyses a step that precedes the step catalysed by DMGDH [PMID 6180732, 8798461].
- CHDH catalyses a step that precedes the step catalysed by ALDH7A1 [PMID 12951056, 14429690, 20207735, 23906661].
- DMGDH catalyses a step that precedes the step catalysed by SHMT1 [PMID 6180732, 8505317]; SHMT2 [PMID 6180732, 8999870].
- SHMT1 catalyses a step that precedes the step catalysed by DMGDH [PMID 6180732, 8505317]; SHMT2 [PMID 627563, 8999870].
- SHMT2 catalyses a step that precedes the step catalysed by DMGDH [PMID 6180732, 8999870].
- acceptor is consumed under control of CHDH [PMID 23906661].
- choline is consumed under control of CHDH [PMID 12951056, 14429690, 15321791, 23906661].
- betaine aldehyde is consumed under control of ALDH7A1 [PMID 20207735].
- glycine betaine is consumed under control of BHMT [PMID 8798461, 9281325, 18230605, 18457970, 23665415].
- tetrahydrofolyl-poly(glutamic acid) macromolecule is consumed under control of DMGDH [PMID 6180732]; SHMT1 [PMID 8505317, 9753690]; SHMT2 [PMID 8999870].
- L-serine zwitterion is consumed under control of SHMT1 [PMID 8505317, 9753690]; SHMT2 [PMID 8999870].
- glycine zwitterion is consumed under control of SHMT1 [PMID 8505317]; SHMT2 [PMID 8999870, 21876188].
- L-homocysteine zwitterion is consumed under control of BHMT [PMID 8798461].
- N,N-dimethylglycine zwitterion is consumed under control of DMGDH [PMID 6180732, 10767172, 11231903].
- acceptor is used to produce betaine aldehyde; hydrogen donor [PMID 423207, 1976062, 8301571, 14004224, 14257634, 15734728].
- choline is used to produce betaine aldehyde [PMID 12951056, 14429690, 15321791]; hydrogen donor [PMID 12951056, 14429690].
- betaine aldehyde is used to produce glycine betaine [PMID 7646513, 10505788, 15321791, 20207735].
- glycine betaine is used to produce L-methionine zwitterion, N,N-dimethylglycine zwitterion [PMID 18457970].
- tetrahydrofolyl-poly(glutamic acid) macromolecule is used to produce glycine zwitterion [PMID 9753690]; sarcosine zwitterion.
- L-serine zwitterion is used to produce glycine zwitterion [PMID 9753690].
- glycine zwitterion is used to produce tetrahydrofolyl-poly(glutamic acid) macromolecule [PMID 9753690]; L-serine zwitterion [PMID 9753690, 21876188].
- sarcosine zwitterion is used to produce glycine zwitterion [PMID 10444331, 22825317].
- L-homocysteine zwitterion is used to produce L-methionine zwitterion, N,N-dimethylglycine zwitterion.
- N,N-dimethylglycine zwitterion is used to produce sarcosine zwitterion [PMID 10767172, 11231903].
- ALDH7A1 controls production of glycine betaine [PMID 20207735].
- BHMT controls production of L-methionine zwitterion, N,N-dimethylglycine zwitterion [PMID 8798461, 18457970].
- CHDH controls production of betaine aldehyde [PMID 12951056, 14429690, 15321791, 23906661]; hydrogen donor [PMID 12951056, 14429690, 23906661].
- DMGDH controls production of sarcosine zwitterion [PMID 6180732, 10767172, 11231903].
- SHMT1 controls production of L-serine zwitterion, tetrahydrofolyl-poly(glutamic acid) macromolecule [PMID 8505317]; glycine zwitterion [PMID 627563, 3110140, 6795186, 8505317, 9753690, 11802770].
- SHMT2 controls production of glycine zwitterion, tetrahydrofolyl-poly(glutamic acid) macromolecule [PMID 8999870]; L-serine zwitterion [PMID 8999870, 21876188].
- acceptor reacts with choline.
- glycine betaine reacts with L-homocysteine zwitterion.
- tetrahydrofolyl-poly(glutamic acid) macromolecule reacts with L-serine zwitterion [PMID 9753690]; N,N-dimethylglycine zwitterion, sarcosine zwitterion.